MNXR102215: 13-cis-oxo-retinoic acid demand

Reaction: 4-Oxoisotretinoin (MNXM146866) [side 1] = 4-Oxoisotretinoin (MNXM146866) [side 2]
Mass and charge balanced. Transport between compartments.

The same reaction in each source database:
- BiGG DM_13_cis_oretn_n (13-cis-oxo-retinoic acid demand): 13-cis-oxo-retinoic acid [model boundary] = 13-cis-oxo-retinoic acid [nucleus]
- BiGG ORETNtn2 (13-cis-4-oxo-retinoic acid transport, Nuclear): 13-cis-oxo-retinoic acid [nucleus] = 13-cis-oxo-retinoic acid [cytosol]
- VMH ORETNtn2: 13-cis-oxo-retinoic acid [cytosol] => 13-cis-oxo-retinoic acid [nucleus]
